BCAS3 (Homo sapiens): relations recorded in Comparative Toxicogenomics Database
Gene-to-gene relations here were derived automatically, often by joining two papers through a shared chemical. They need not mean that one gene acts on the other.

BCAS3 has its expression controlled by INS [PMID 28628672].
BCAS3 is affected by 17beta-estradiol [PMID 32387340]; 3-isobutyl-1-methyl-7H-xanthine [PMID 28628672]; 3-methylcholanthrene [PMID 22100608]; Aflatoxin B2 alpha [PMID 30157460]; Bisphenol B [PMID 32387340]; FR900359 [PMID 37730182]; Lactic Acid [PMID 30851411]; N-Nitrosopyrrolidine [PMID 32234424]; O-methyleugenol [PMID 32234424]; PhIP [PMID 22100608]; Resveratrol [PMID 19167446]; acrolein [PMID 32699268, 32845096]; aflatoxin B1 [PMID 19770486, 20106945, 21641981, 22100608, 27153756, 30157460 and 1 more]; alpha-pinene [PMID 32699268]; aristolochic acid A [PMID 33212167]; benzo[a]pyrene [PMID 19770486, 20064835, 20106945, 21632981, 21715664, 21871943 and 4 more]; benzo[a]pyrene diol epoxide I [PMID 26238291]; benzo[e]pyrene [PMID 30157460]; bisphenol A [PMID 25181051, 28628672, 29275510, 29458080, 30816183, 31601247 and 1 more]; bisphenol F [PMID 28628672]; butanal [PMID 26079696]; caffeine [PMID 35688186]; cisplatin [PMID 27594783]; cosmetic [PMID 33325755]; coumarin [PMID 35688186].
BCAS3 is affected by coumestrol [PMID 19167446]; dexamethasone [PMID 28628672]; doxorubicin [PMID 29803840]; flame retardant [PMID 33325755]; indometacin [PMID 28628672]; methapyrilene [PMID 30157460]; methyl methanesulfonate [PMID 22100608, 26011545]; ozone [PMID 32699268, 32845096, 35430440]; perfluorooctanoic acid [PMID 33325755]; phytoestrogen [PMID 33325755]; plasticiser [PMID 33325755]; sunitinib [PMID 31533062]; thimerosal [PMID 27188386]; urethane [PMID 28818685]; valproic acid [PMID 25979313, 28001369]; volatile organic compound [PMID 32699268].